MNXR100737: Homoserine kinase

Reaction: O-phospho-L-homoserine + H(+) + ADP = L-homoserine + ATP
Mass and charge balanced.
EC numbers: 2.7.1.39 (homoserine kinase)

The same reaction in each source database:
- BiGG HSK (Homoserine kinase): ADP C10H12N5O10P2 + H+ + O-Phospho-L-homoserine = ATP C10H12N5O13P3 + L-Homoserine
- BiGG HSK_1 (Homoserine kinase): ADP C10H12N5O10P2 + H+ + O-Phospho-L-homoserine = ATP C10H12N5O13P3 + L-Homoserine
- BiGG HSK_2 (Homoserine kinase): ADP C10H12N5O10P2 + O-Phospho-L-homoserine = ATP C10H12N5O13P3 + L-Homoserine
- KEGG R01771 (ATP:L-homoserine O-phosphotransferase): ATP + L-Homoserine <=> ADP + O-Phospho-L-homoserine
- MetaCyc HOMOSERKIN-RXN: L-homoserine + ATP => H+ + O-phospho-L-homoserine + ADP
- Rhea 13985: L-homoserine + ATP = O-phospho-L-homoserine + ADP + H(+)
- SABIO-RK 1866: ATP + L-Homoserine = ADP + O-Phospho-L-homoserine
- ModelSEED rxn01300 (ATP:L-homoserine O-phosphotransferase; R01771; homoserine kinase; homoserine kinase (phosphorylating); homoserinekinase): ATP + L-Homoserine = ADP + H+ + O-Phospho-L-homoserine
- ModelSEED rxn19905 (homoserine kinase; ATP:L-homoserine O-phosphotransferase; HOMOSERKIN-RXN.d; homoserine kinase (phosphorylating); homoserinekinase): ATP + L-Homoserine = ADP + H+ + O-Phospho-L-homoserine
- ModelSEED rxn38151 (HOMOSERKIN-RXN.e; ATP:L-homoserine O-phosphotransferase; homoserine kinase; homoserine kinase (phosphorylating); homoserinekinase): ATP + L-Homoserine = ADP + H+ + O-Phospho-L-homoserine
- ModelSEED rxn38152 (HOMOSERKIN-RXN.m; ATP:L-homoserine O-phosphotransferase; homoserine kinase; homoserine kinase (phosphorylating); homoserinekinase): ATP + L-Homoserine = ADP + H+ + O-Phospho-L-homoserine
- ModelSEED rxn38153 (HOMOSERKIN-RXN.n; ATP:L-homoserine O-phosphotransferase; homoserine kinase; homoserine kinase (phosphorylating); homoserinekinase): ATP + L-Homoserine = ADP + H+ + O-Phospho-L-homoserine
- VMH HMR_9718: ATP + L-homoserine => h + ADP + O-phosphonato-L-homoserine(2-)
- VMH HSK: ATP + L-homoserine => h + ADP + O-phosphonato-L-homoserine(2-)
